TLR9 signaling pathway leading to IRF5 activation (Human)
GO-CAM causal activity model. Organism: Homo sapiens.
Gene products: IRAK1, IRAK4, IRF5, MYD88, TLR9, TRAF6

Steps, upstream to downstream:
1. pattern recognition receptor activity, enabled by TLR9 [direct assay: PMID 14716310]
   input: MYD88 [PMID 40980882]
   occurs in: early endosome membrane [PMID 14716310]
   part of: toll-like receptor 9 signaling pathway [PMID 23857366]
   directly positively regulates (+) step 2 (MYD88 signaling adaptor activity) [direct assay: PMID 14716310]

2. signaling adaptor activity, enabled by MYD88 [direct assay: PMID 16751103]
   input: IRAK4 [PMID 19592493]
   occurs in: cytoplasm [PMID 15361868]
   part of: toll-like receptor 9 signaling pathway [PMID 40980882]
   directly positively regulates (+) step 3 (IRAK4 protein serine/threonine kinase activity) [direct assay: PMID 16751103]

3. protein serine/threonine kinase activity, enabled by IRAK4 [direct assay: PMID 11960013]
   input: IRAK1 [PMID 28512203]
   occurs in: cytoplasm [PMID 20485341]
   part of: toll-like receptor 9 signaling pathway [PMID 16286015]
   directly positively regulates (+) step 4 (IRAK1 signaling adaptor activity) [direct assay: PMID 11960013]

4. signaling adaptor activity, enabled by IRAK1 [mutant phenotype: PMID 18824541]
   input: TRAF6 [PMID 30872404]
   occurs in: cytoplasm [PMID 14625308]
   part of: toll-like receptor 9 signaling pathway [PMID 18824541]
   directly positively regulates (+) step 5 (TRAF6 ubiquitin protein ligase activity) [mutant phenotype: PMID 18824541]

5. ubiquitin protein ligase activity, enabled by TRAF6 [direct assay: PMID 15125833]
   input: IRF5 [PMID 18824541]
   occurs in: cytoplasm [PMID 16378096]
   part of: protein K63-linked ubiquitination (part of toll-like receptor 9 signaling pathway) [PMID 18824541]
   directly positively regulates (+) step 6 (IRF5 DNA-binding transcription factor activity, RNA polymerase II-specific) [direct assay: PMID 15125833]

6. DNA-binding transcription factor activity, RNA polymerase II-specific, enabled by IRF5 [direct assay: PMID 12600985, PMID 25326418]
   occurs in: nucleus [PMID 25326418]
   part of: toll-like receptor 9 signaling pathway [PMID 23616277]